# Oxo-fatty acyl-carnitines

SwissLipids class SLM:000508871.
Parent class: Fatty acyl-carnitines
Formula: C8H14NO4R
SMILES: C([C@@H](CC([O-])=O)OC(=O)*)[N+](C)(C)C
ChEBI: CHEBI:133448
Lipid structures in the class: 1